Optic nerve axon regeneration enabled by plod3 Drer
Organism: Danio rerio
Type: Gene Ontology causal activity model

Activities:
1. activity of plod3 [mutant phenotype: PMID 41582706]
   is causally upstream of or within optical nerve axon regeneration [mutant phenotype: PMID 41582706]

Gene products: plod3